MNXR172100: pyridoxamine--pyruvate transaminase

Reaction: 2-oxobutanoate + pyridoxamine = (2S)-2-aminobutanoate + pyridoxal
Mass and charge balanced.
Compounds:
- 2-oxobutanoate (MNXM159; chebi:16763), C4H5O3, charge -1, SMILES CCC(=O)C(=O)[O-]
- pyridoxamine (MNXM548; chebi:57761), C8H13N2O2, charge 1, SMILES CC1=NC=C(CO)C(C[NH3+])=C1O
- (2S)-2-aminobutanoate (MNXM17054; chebi:74359), C4H9NO2, charge 0, SMILES CC[C@H]([NH3+])C(=O)[O-]
- pyridoxal (MNXM311; chebi:17310), C8H9NO3, charge 0, SMILES CC1=C(O)C(C=O)=C(CO)C=N1
EC numbers: 2.6.1.30 (pyridoxamine--pyruvate transaminase)

The same reaction in each source database:
- SABIO-RK 14201: 2-Oxobutyrate + Pyridoxamine = Pyridoxal + L-alpha-Aminobutyrate
